UPR signaling cascade
The Role of the ER-Induced UPR Pathway and the Efficacy of Its Inhibitors and Inducers in the Inhibition of Tumor Progression. Anna Walczak, et al. Oxid Med Cell Longev. 2019;2019:5729710. PMC6378054, F1

The UPR signaling cascade. UPR pathways are activated through competitive binding of the chaperone immunoglobulin heavy-chain-binding protein (BiP) also known as glucose-regulated protein 78 (GRP78) to the receptors. Accumulation of misfolded or unfolded proteins in the endoplasmic reticulum (ER) leads to the dissociation of BiP from 3 transducers: PERK (double-stranded RNA-activated protein kinase-like ER kinase), ATF6 (activating transcription factor 6), and IRE1 (inositol-requiring enzyme). Upon activation, PERK phosphorylates and deactivates the eukaryotic initiation factor (eIF2α), which results in an increased level of ATF4. This triggers the activation of C/EBP homologous protein (CHOP). Subsequently, DNA damage-inducible protein transcript (GADD) expression is also elevated, what negatively regulates eIF2α phosphorylation and restores translation. While initially contributing to cellular survival in conditions of ER stress, PERK is considered proapoptotic due to strong induction of CHOP in chronic or terminal ER stress. PERK also regulates several transcription factors including NRF-2 that upregulate the antioxidant response and ATF4 which can lead to both protective and apoptotic signaling. Upon activation, ATF6 is released from BiP that is trafficked to the Golgi apparatus (it consists of two Golgi localization signals, GLS) and cleaved by the proteases into two subunits. Then it translocates to the nucleus where it is the promoter region of UPR target genes termed the endoplasmic reticulum stress element (ERSE), activating genes responsible for the components of the UPR response and leads to the induction of molecular chaperones (e.g., GRP78, Grp94, and calreticulin, as well as CHOP and XBP1). The various ER chaperones are part of a protective adaptive response that regulates protein folding and other components of the UPR. ATF6 is primarily considered prosurvival due to its role in promoting the transcription of chaperones and XBP1. IRE-1 activation is responsible for in the unconventional splicing of XBP-1 mRNA. Spliced XBP-1 encodes a transcription factor that activates the expression of UPR genes, such as chaperones and ER-associated degradation proteins (ERAD). These include the activation of the cell death machinery, degradation of ER-localized mRNAs that encode secreted and membrane proteins through the RIDD (regulated Ire1-dependent decay) pathway, and induction of autophagosomes. This signaling cascade increases the folding capacity of the ER and causes degradation of misfolded proteins. IRE1 is mainly considered as a prosurvival pathway, but it also can contribute to apoptosis through the activation of JNK-dependent pathway.

Possible Homo sapiens genes, matched automatically to the figure's text: ATF6, GLS, EIF2A, ATF4
